MNXR118555: beta-glucosidase

Reaction: D-glucose (MNXM1364061) + scopoletin (MNXM3357) = scopolin (MNXM4822) + H2O (WATER)
Mass and charge balanced.
Compounds:
- D-glucose (MNXM1364061; chebi:4167), C6H12O6, charge 0, SMILES OC[C@H]1OC(O)[C@H](O)[C@@H](O)[C@@H]1O
- scopoletin (MNXM3357; chebi:17488), C10H8O4, charge 0, SMILES COC1=C(O)C=C2OC(=O)C=CC2=C1
- scopolin (MNXM4822; chebi:16065), C16H18O9, charge 0, SMILES COC1=C(O[C@@H]2O[C@H](CO)[C@@H](O)[C@H](O)[C@H]2O)C=C2OC(=O)C=CC2=C1
- H2O (WATER; mnx:WATER), H2O, charge 0, SMILES [H]O[H]
EC numbers: 3.2.1.21 (beta-glucosidase)

The same reaction in each source database:
- MetaCyc RXN-14179: scopolin + H2O => scopoletin + D-glucopyranose
- ModelSEED rxn44618: H2O + Scopolin = D-Glucose + Scopoletin
